# Adenosine 3'-phospho 5'-phosphosulfate transporter 1 (gene SLC35B2, UniProt Q8TB61, HMDBP03254, locus 6p12.1-p11.2); also called PAPS transporter 1, Putative MAPK-activating protein PM15, Putative NF-kappa-B-activating protein 48, Solute carrier family 35 member B2

Organism: Homo sapiens
Type: enzyme
Location: Golgi apparatus membrane; Multi-pass membrane protein
General function: Involved in transmembrane transport
Specific function: Mediates the transport of adenosine 3'-phospho 5'- phosphosulfate (PAPS), from cytosol into Golgi. PAPS is a universal sulfuryl donor for sulfation events that take place in the Golgi. May indirectly participate in activation of the NF- kappa-B and MAPK pathways
Domains: UAA (PF08449)

## Associated metabolites
Adenosine; Phosphoadenosine phosphosulfate; Adenosine phosphosulfate

## Gene Ontology
Process: transmembrane transport; transport; establishment of localization

## References
PMID 14574404, PMID 15489334, PMID 18669648, PMID 18691976, PMID 19369195, PMID 17081983, PMID 19413330, PMID 12761501, PMID 16303743, PMID 19007248, PMID 12716889